Measured equilibrium constants and enthalpies of enzyme-catalysed reactions
S-adenosyl-L-homocysteine(aq) + H2O(l) = adenosine(aq) + L-homocysteine(aq)
  de la Haba G.; Cantoni G.L.; J. Biol. Chem.; 234 603 (1959). Method: enzymatic assay. Buffer: potassium phosphate (0.04 mol dm-3).
  - K' 1.4E-06, T 310.15 K, pH 6.3, rating B

Thermodynamics of the reactions of adenosylhomocysteinase (EC 3.3.1.1), NIST TECRDB.